Caption: Red defines genes that are up-regulated and green defines genes that are down-regulated.
Paper: TCGA Workflow: Analyze cancer genomics and epigenomics data using Bioconductor packages. Tiago C. Silva, et al. F1000Res. 2016;5:1542. PMC5302158, F6
Pathway figure: Pathways enrichment analysis : glioma pathway
